MetaCyc pathway: sitosterol degradation to androstenedione

18 reactions in ModelSEED biochemistry, ordered through shared intermediates.

1. rxn23124 | RXN-12708.c | 22-hydroxy-3-oxochol-4-en-24-oyl-CoA <=> H2O + 3-oxochol-4,22-dien-24-oyl-CoA | EC 4.2.1.-; dG'0 0.6 +/- 0.4 kcal/mol (eQuilibrator)
2. rxn23125 | RXN-12709.c | NAD + 22-hydroxy-3-oxochol-4-en-24-oyl-CoA <=> NADH + H+ + 3,22-dioxochol-4-en-24-oyl-CoA | EC 1.1.1.35; dG'0 6.4 +/- 0.3 kcal/mol (eQuilibrator)
3. rxn23126 | acetyl-CoA C-acyltransferase | CoA + 3,22-dioxochol-4-en-24-oyl-CoA <=> Acetyl-CoA + 3-one-23,24-bisnorchol-4-en-22-yl-CoA | EC 2.3.1.16; dG'0 -7.4 +/- 0.4 kcal/mol (eQuilibrator)
4. rxn23146 | 3-oxo-23,24-bisnorchol-4-en-22-oyl-CoA 17(20)-dehydrogenase | Acceptor + 3-one-23,24-bisnorchol-4-en-22-yl-CoA <=> 3-oxo-23,24-bisnorchol-4,17(20)-dien-22-oyl-CoA + Donor-H2 | EC 1.3.99.-
5. rxn23147 | 3-oxo-23,24-bisnorchol-4,17(20)-dien-22-oyl-CoA hydratase | 3-oxo-23,24-bisnorchol-4-en-17-ol-22-oyl-CoA => H2O + 3-oxo-23,24-bisnorchol-4,17(20)-dien-22-oyl-CoA | EC 4.2.1.-
6. rxn23148 | 3-oxo-23,24-bisnorchol-4-en-17-ol-22-oyl-CoA lyase | 3-oxo-23,24-bisnorchol-4-en-17-ol-22-oyl-CoA <=> Propionyl-CoA + Androstenedione | EC 2.3.1.-
7. rxn23122 | propanoyl-CoA C-acyltransferase | CoA + 3,24-dioxocholest-4-en-26-oyl-CoA <=> Propionyl-CoA + 3-oxochol-4-en-24-oyl-CoA | EC 2.3.1.176
8. rxn23123 | RXN-12707.c | Acceptor + 3-oxochol-4-en-24-oyl-CoA <=> 3-oxochol-4,22-dien-24-oyl-CoA + Donor-H2 | EC 1.3.99.-
9. rxn23184 | sitosterol dehydrogenase | NAD + Sitosterol <=> NADH + H+ + 3-oxo-24-ethyl-cholest-5-ene | EC 1.1.1.145; dG'0 2.2 +/- 0.4 kcal/mol (eQuilibrator)
10. rxn23185 | 3-oxo-24-ethyl-cholest-5-ene isomerase | 3-oxo-24-ethyl-cholest-5-ene <=> 3-oxo-24-ethyl-cholest-4-ene | EC 5.3.3.1; dG'0 0.0 +/- 0.0 kcal/mol (eQuilibrator)
11. rxn23183 | 3-oxo-24-ethyl-cholest-4-ene C-26 monooxygenase | NADH + O2 + H+ + 3-oxo-24-ethyl-cholest-4-ene => H2O + NAD + 3-oxo-24-ethyl-26-hydroxy-cholest-4-ene | EC 1.14.13.-
12. rxn23182 | 3-oxo-24-ethyl-26-hydroxy-cholest-4-ene dehydrogenase | NAD + 3-oxo-24-ethyl-26-hydroxy-cholest-4-ene <=> NADH + H+ + 3-oxo-24-ethyl-26-al-cholest-4-ene | EC 1.1.1.-; dG'0 6.9 +/- 0.3 kcal/mol (eQuilibrator)
13. rxn23181 | 3-oxo-24-ethyl-26-al-cholest-4-ene dehydrogenase | H2O + NAD + 3-oxo-24-ethyl-26-al-cholest-4-ene => NADH + 2 H+ + 3-oxo-24-ethyl-cholest-4-en-26-oate | EC 1.2.1.-; dG'0 -8.6 +/- 0.4 kcal/mol (eQuilibrator)
14. rxn23180 | 3-oxo-24-ethyl-cholest-4-en-26-oate:CoA ligase | ATP + CoA + 3-oxo-24-ethyl-cholest-4-en-26-oate <=> PPi + AMP + 3-oxo-24-ethyl-cholest-4-en-26-oyl-CoA | EC 6.2.1.-; dG'0 -2.8 +/- 0.4 kcal/mol (eQuilibrator)
15. rxn23179 | 3-oxo-24-ethyl-cholest-4-en-26-oyl-CoA dehydrogenase | Acceptor + 3-oxo-24-ethyl-cholest-4-en-26-oyl-CoA <=> 3-oxo-24-ethyl-cholest-4,24-dien-26-oyl-CoA + Donor-H2 | EC 1.3.99.-
16. rxn23178 | 3-oxo-24-ethyl-cholest-4,24-dien-26-oyl-CoA carboxylase | ATP + H2CO3 + 3-oxo-24-ethyl-cholest-4,24-dien-26-oyl-CoA <=> ADP + Phosphate + H+ + 3-oxo-24-(isopropanoyl)-cholest-4,24-dien-26-oyl-CoA | EC 6.4.1.-; dG'0 -2.5 +/- 0.4 kcal/mol (eQuilibrator)
17. rxn23177 | 3-oxo-24-(isopropanoate)-cholest-4,24-dien-26-oyl-CoA hydrolase | H2O + 3-oxo-24-(isopropanoyl)-cholest-4,24-dien-26-oyl-CoA <=> Propionyl-CoA + 3,24-dioxo-cholest-4-en-26-oate | EC 3.1.2.-
18. rxn23176 | 3,24-dioxo-cholest-4-en-26-oate:CoA ligase | ATP + CoA + 3,24-dioxo-cholest-4-en-26-oate <=> PPi + AMP + 3,24-dioxocholest-4-en-26-oyl-CoA | EC 6.2.1.-; dG'0 -2.8 +/- 0.4 kcal/mol (eQuilibrator)

Classes: Steroid Degradation; Fatty Acid and Lipid Degradation; Degradation/Utilization/Assimilation